Non-shivering Thermogenesis Signalling Regulation and Potential Therapeutic Applications of Brown Adipose Tissue
Non-shivering Thermogenesis Signalling Regulation and Potential Therapeutic Applications of Brown Adipose Tissue. Zhengyan Zhang, et al. Int J Biol Sci. 2021;17(11):2853-2870. PMC8326120, F5

Thermogenesis signalling pathways network. Each signalling pathway plays an important role in adipocyte thermogenesis. Binding of Smad3 to PGC-1 inhibits its transcription, causing TGF-β/BMP signalling to inhibit brown adipocyte differentiation and thermogenesis. TRP channels transport Ca2+ and can be regarded as managers of intracellular Ca2+ levels, TRPV1/3 activate thermogenesis and TRPV2/4 inhibit thermogenesis. TRPP3 can enhance mitochondrial function. Notch signalling can regulate thermogenesis by influencing mTOR activity and directly inhibiting thermogenic gene expression. Hh inhibits WAT browning by downregulating thermogenic gene expression. The Wnt/β-catenin pathway inhibits adipogenesis and thermogenic programs by inhibiting transcription factors. PGC-1: PPARγ coactivator-1α; TGF-β/BMP: transforming growth factor-β/bone morphogenic protein; TRP: transient receptor potential; Hh: Hedgehog; WAT: white adipose tissue

Candidate Homo sapiens genes, from OCR of the figure and alias matching: TSC1, TSC2, GC, TG, PRDM16, UCP1, TRPV1, TRPV3, TRPV2, TRPV4
Candidate Mus musculus genes, from OCR of the figure and alias matching: ba, Tsc1, Tsc2, Gc, ac, Tg, Prdm16, Ucp1, Trpv1, Trpv3, Trpv2, Trpv4
